Regulon: PtxS regulon
Species: Burkholderia mallei ATCC 23344
Database: RegPrecise 3
Biological process: 2-ketogluconate utilization
Effector: 2-keto-D-gluconate
Regulator family: LacI
Regulator locus tag: BMA0965
Regulog: PtxS - Burkholderia
Regulator type: Transcription factor
Regulation mode: repressor
Size: 3 genes in 1 operons
Method: comparative genomics reconstruction; positions are relative to the first gene's start codon

Regulated operons:
Operon kguE-kguK-kguT
  Site: GAATGGAACCGGTTCCATTC at -61 (score 6.9)
  kguE (BMA0960): Predicted epimerase/isomerase
  kguK (BMA0961): 2-ketogluconate kinase (EC 2.7.1.13)
  kguT (BMA0962): 2-ketogluconate transporter
